Swimming behavior enabled by slc18a2 Drer
Organism: Danio rerio
Type: Gene Ontology causal activity model
Gene products: slc18a2

Activities:
1. activity of slc18a2 [PMID 34986152]
   is causally upstream of or within regulation of dopaminergic neuron differentiation [PMID 34986152]

2. activity of slc18a2 [PMID 34986152]
   is causally upstream of or within sleep [PMID 34986152]

3. activity of slc18a2 [PMID 34986152]
   is causally upstream of or within swimming behavior [PMID 34986152]

4. activity of slc18a2 [PMID 34986152]
   is causally upstream of or within thigmotaxis [PMID 34986152]